Pathway: L-histidine degradation into L-glutamate
Organism: Yersinia pseudotuberculosis serotype IB (strain PB1/+)

Class: Amino-acid degradation

Sub-pathway: N-formimidoyl-L-glutamate from L-histidine
Step 2 of 3: Urocanate hydratase, gene hutU (YPTS_4070), UniProt B2K6P6, EC 4.2.1.49
  4-imidazolone-5-propanoate = trans-urocanate + H2O [RHEA:13101]
  Cofactors: NAD(+)
  Location: Cytoplasm
  Function: Catalyzes the conversion of urocanate to 4-imidazolone-5-propionate.
  Evidence for the pathway: by sequence model
